Consequences of STING over-activation on antigen presenting cells and T cells following severe acute respiratory syndrome coronaviruses (SARS-CoV-2) infection
Lymphocyte Changes in Severe COVID-19: Delayed Over-Activation of STING?. Jean-Marie Berthelot, et al. Front Immunol. 2020;11:607069. PMC7736628, F1

Consequences of STING over-activation on antigen presenting cells and T cells following severe acute respiratory syndrome coronaviruses (SARS-CoV-2) infection. In antigen presenting cells (left), due to poor virus control by RNA sensors (including RIG-1, and MDA5) and despite the help of STING (red hexagon), SARS-CoV-2 induces delayed cell damages, with mitochondrial DNA and dsDNA release. It can add to damaged self-DNA secondary to ageing and/or obesity/diabetes. cGAS catalyzes those self-DNA in cyclic nucleotides, mainly cGAMP, which in turn activates STING (red hexagon). This activation of STING may be enhanced by: i) a lack of miRNAs, (like miR-576-3p, which normally suppress STING translation); ii) excess of IFIT3, which interacts with STING gene to promote its expression. Binding of cGAMP to STING first induces activation of the STING-TBK1-IRF3 pathway, leading to IFN-I synthesis. In COVID-19, the SARS-CoV-2 NSP 3 and 16 lower this IFN secretion, but IFN enhances expression of ACE2 on cell membrane. cGAMP, which can be released to by-stander cells through viral exosomes, can also be transmitted by B cells (low), to activated T cells (right), through specific channels. Independently of the STING-TBK1-IRF3 pathway, binding of cGAMP to STING can also: i) induce pyroptosis; ii) promote autophagy and lymphopenia; iii) activate NF-κB and both TNF and IL-6 synthesis. SARS-CoV-2 NSP 9 and 10 still enhances IL-6 release through inhibition of NKRF. Some beta-coronaviruses can also impede ULK1 and its negative feed-back loop, further enhancing IL-6 secretion. Excess of cGAMP can be internalized by by-stander activated CD4+ and CD8+T cells, which highly express the cGAMP importer SLC19A1. Therefore, even without infection of T lymphocytes, STING activation could also occur in activated T lymphocytes, especially those already stressed by a continuous activation by their hyper-responsive TCR. Defective retro-control of STING (dashed red loop) by IL-6 (see above) could still enhance STING activation in severe COVID-19. In activated T cells, STING overactivation leads to autophagy, up to lymphocyte death. This contributes much to the lymphopenia observed in rodent and human gain of function of STING models, and perhaps also in COVID-19, with subsequent poor virus control.

Text mining of the figure suggests these Homo sapiens genes: ACE2, MAVS, CGAS, SLC19A1, IFIT3, IRF3, TBK1, IRF7, ULK1, TNF, NKRF
